Amiodarone Action Pathway (New) (SMP0122646)

Organism: Homo sapiens
Category: Drug Action

Proteins
Tropomyosin alpha-1 chain (TPM1, P09493); Tropomyosin beta chain (TPM2, P07951); Ryanodine receptor 2 (RYR2, Q92736); Muscarinic acetylcholine receptor M2 (CHRM2, P08172); Inward rectifier potassium channel 4 (KCNJ4, P48050); Potassium voltage-gated channel subfamily D member 3 (KCND3, Q9UK17); Kv channel-interacting protein 2 (KCNIP2, Q9NS61); Potassium voltage-gated channel subfamily A member 5 (KCNA5, P22460); Disks large homolog 1 (DLG1, Q12959); Potassium voltage-gated channel subfamily KQT member 1 (KCNQ1, P51787); Potassium voltage-gated channel subfamily E member 1 (KCNE1, P15382); Potassium voltage-gated channel subfamily E member 2 (KCNE2, Q9Y6J6); ATP-binding cassette sub-family C member 8 (ABCC8, Q09428); ATP-sensitive inward rectifier potassium channel 8 (KCNJ8, Q15842); ATP-sensitive inward rectifier potassium channel 11 (KCNJ11, Q14654); ATP-binding cassette sub-family C member 9 (ABCC9, O60706); Potassium channel subfamily K member 1 (KCNK1, O00180); Sodium/calcium exchanger 1 (SLC8A1, P32418); Potassium/sodium hyperpolarization-activated cyclic nucleotide-gated channel 4 (HCN4, Q9Y3Q4); Sodium channel protein type 5 subunit alpha (SCN5A, Q14524); Beta-2-syntrophin (SNTB2, Q13425); Beta-1-syntrophin (SNTB1, Q13884); Alpha-1-syntrophin (SNTA1, Q13424); Voltage-dependent T-type calcium channel subunit alpha-1H (CACNA1H, O95180); Voltage-dependent T-type calcium channel subunit alpha-1G (CACNA1G, O43497); Voltage-dependent L-type calcium channel subunit alpha-1C (CACNA1C, Q13936); Voltage-dependent calcium channel subunit alpha-2/delta-2 (CACNA2D2, Q9NY47); Voltage-dependent L-type calcium channel subunit beta-1 (CACNB1, Q02641); Sarcoplasmic/endoplasmic reticulum calcium ATPase 2 (ATP2A2, P16615); Inward rectifier potassium channel 2 (KCNJ2, P63252); G protein-activated inward rectifier potassium channel 1 (KCNJ3, P48549); G protein-activated inward rectifier potassium channel 4 (KCNJ5, P48544); Potassium voltage-gated channel subfamily H member 2 (KCNH2, Q12809); Putative Dol-P-Glc:Glc(2)Man(9)GlcNAc(2)-PP-Dol alpha-1,2-glucosyltransferase (ALG10B, Q5I7T1)

Compounds and other labels in the diagram
Adenosine diphosphate; Adenosine triphosphate; Amiodarone; Calcium; Phosphate; Potassium; Sodium; Troponin; Water

Description
Amiodarone is a class III antiarrhythmic drug used for treating ventricular arrythmias. It is administered orally or intravenously. Amiodarone targets the cardiac myocytes where it blocks the inward rectifying potassium channels. This potassium is responsible for phase 3 of the action potential. During phase 3, K+ goes out of the cell to allow repolarization. In the presence of amiodarone, K+ accumulates in the cell since the potassium channels are blocked by amiodarone. This causes the repolarization phase, and thus, the action potential duration to be prolonged. The excitability of the cell is reduced and this leads to a slowing of the heart rate. The QRS duration is increased and the QT interval is also prolonged. These effects on the action potentials and the heart rate therefore mean that abnormal heart rhythms like tachyarrhythmias are less likely to occur. Amiodarone may have adverse effects such as thyrotoxicosis or hypothyroidism, tremor, uncontrollable and unusual movement of the body, dizziness, headache, nausea and vomiting, constipation, blurred vision, due to its effects on other targets such as beta-adrenergic receptors, sodium channels, and calcium channels.

References
PMID 11034315, PMID 11101505, PMID 15368194, PMID 19412172, PMID 8159766, PMID 9600240, PMID 14525949, PMID 16541075